Regulation of lipid metabolism by BAF60a and BAF60c in periportal and perivenous hepatocytes, respectively, under the control of nutritional and hormonal signals
Role of BAF60a/BAF60c in chromatin remodeling and hepatic lipid metabolism. Ping Zhang, et al. Nutr Metab (Lond). 2016;13:30. PMC4848843, F2

Regulation of lipid metabolism by BAF60a and BAF60c in periportal and perivenous hepatocytes, respectively, under the control of nutritional and hormonal signals. In periportal (PP) hepatocytes, PGC-1α is deacetylated by SIRT1 and activates its activity during fasting. In this state, PGC-1α mediates the recruitment of BAF60a to PPARα-binding sites, to transcriptional activation of mitochondrial fat-oxidation genes, leading promoting the oxidation of fatty acids. The acetyl-CoA is produced by fatty acid oxidation and transported from mitochondria to cytoplasm. In perivenous (PV) hepatocytes, insulin-mediated activation of atypical PKCζ/λ via the PI3K pathway induces SREBP-1c expression. BAF60c recruits BAF subunits including BAF155, BAF190, and BAF250 for the formation of lipoBAF complex to activate lipogenic program. BAF60c is phosporylated by aPKC in response to feeding/insulin. Phosphorylated BAF60c translocates from the cytosol to the nucleus and directly interacts with phosphorylated/acetylated USF, thus allowing recruitment of lipoBAF and remodeling of chromatin to activate lipogenic genes. USF-1, which is phosphorylated by DNA-PK and then acetylated by P/CAF, recruits BAF60c. DNA-PK is activated by PP1. USF-1 bound to the -65 E-box recruits SREBP-1c to bind the nearby SRE during feeding/insulin. The closely spaced arrangement of the E-box and SRE in many lipogenic promoters may allow USF-1 and SREBP-1c to cooperatively activate lipogenic genes transcription, leading to increased in the expression of ATP citrate lyase (ACL), acetyl-CoA carboxylase (ACC), and fatty acid synthase (FAS), to facilitate the synthesis of fatty acids. Moreover, PGC-1α is acetylated by GCN5 resulting in a transcriptionally inactive protein in response to feeding/insulin. Since fatty acid oxidation occur mainly in PV hepatocyte, whereas lipogenesis occur predominantly in PP hepatocyte. Therefore, the acetyl-CoA in PP hepatocyte is transported into PV hepatocyte and used for fatty acid synthesis, whereas the fatty acid in PV hepatocyte is shifted to PP hepatocyte and oxidated to acetyl-CoA

Text mining of the figure suggests these Homo sapiens genes: SIRT1, PPARA, USF1, FAS
Text mining of the figure suggests these Mus musculus genes: Pv, ac, Sirt1, Caf, Ppara, Usf1, Acc, Fas
